A KEGG ortholog group

[Functional classification]
KEGG Orthology (KO) > Not Included in Pathway or Brite > Unclassified: genetic information processing > Viral proteins

Name of this ortholog: Demerecviridae putative homing endonuclease
KEGG ortholog K27420
